L-leucine biosynthesis in Anaeromyxobacter dehalogenans (strain ATCC BAA-258 / DSM 21875 / 2CP-1)

Class: Amino-acid biosynthesis

Sub-pathway: L-leucine from 3-methyl-2-oxobutanoate
Step 2 of 4: 3-isopropylmalate dehydratase large subunit, gene leuC (A2cp1_1983), UniProt B8J825, EC 4.2.1.33
  (2R,3S)-3-isopropylmalate = (2S)-2-isopropylmalate [RHEA:32287]
  Cofactors: [4Fe-4S] cluster
  Function: Catalyzes the isomerization between 2-isopropylmalate and 3-isopropylmalate, via the formation of 2-isopropylmaleate.
  Evidence for the pathway: by sequence model
Step 2 of 4: 3-isopropylmalate dehydratase small subunit, gene leuD (A2cp1_1984), UniProt B8J826, EC 4.2.1.33
  (2R,3S)-3-isopropylmalate = (2S)-2-isopropylmalate [RHEA:32287]
  Function: Catalyzes the isomerization between 2-isopropylmalate and 3-isopropylmalate, via the formation of 2-isopropylmaleate.
  Evidence for the pathway: by sequence model
